Prpf8 (MGI:MGI:2179381)
GO-CAM causal activity model. Organism: Mus musculus.

Annotated activities:
- Prpf8 acts causally upstream of or within mRNA splicing, via spliceosome [sequence orthology: GO_REF:0000008]
Other statements:
- Prpf8 (part of U5 snRNP) [sequence orthology: GO_REF:0000008]